Genes upregulated (circle) and downregulated (square) across all transconjugants that relate to L-arginine biosynthetic pathways
Multidrug resistance plasmids commonly reprogram the expression of metabolic genes in Escherichia coli. Rebecca J. Hall, et al. mSystems. 2024 Mar;9(3). PMC10949484, F6

Genes upregulated (circle) and downregulated (square) across all transconjugants that relate to L-arginine biosynthetic pathways. Selected metabolites in each reaction are shown for simplicity, with key metabolites or reactions highlighted in bold
